Organism: Homo sapiens
Assembly: Heterodimer

Components:
1. NFKB1 processed chain (Nuclear factor NF-kappa-B p105 subunit, UniProt P19838-PRO_0000030311), 1 copy
2. REL (Proto-oncogene c-Rel, UniProt Q04864), 1 copy

Evidence: biological system reconstruction evidence based on inference from background scientific knowledge used in manual assertion (ECO:0005547)
References: PMID 30205516, PMID 17072323

Complex: NF-kappaB DNA-binding transcription factor complex, p50/c-Rel
Complex Portal accession: CPX-5832

Transcription factor that binds at kappa-B sites in the DNA of it target genes where it acts as a transcriptional activator. Present in almost all cell types and is the endpoint of a series of signal transduction events that are initiated by a vast array of stimuli related to many biological processes such as inflammation, immunity, differentiation, cell growth, tumorigenesis and apoptosis.

Properties: The NF-kappaB family consists of five proteins: p65 (RELA), RelB (RELB), c-Rel(REL), p50 (NFKB1), and p52 (NFKB2). Unlike the other subunits, NFKB1 and NFKB2 are synthesized as precursors (p105 and p100) which are proteolytically cleaved to p50 and p52, respectively. The NF-kappaB subunits, which form homo- and hetero-dimers via RHD domains, are kept inactive in the cytoplasm by inhibitor of kappaB proteins (IkappaB); phosphorylation and degradation of IkappaB through activation of the NF-kappaB signalling pathway leads to the translocation of NF-kappaB dimers into the nucleus.

Gene Ontology: RNA polymerase II transcription regulatory region sequence-specific DNA binding (GO:0000977); positive regulation of transcription by RNA polymerase II (GO:0045944); NF-kappaB complex (GO:0071159)